EC 4.2.1.104: cyanase (BRENDA) (part 1 of 2)
Reaction: Cyanate + HCO3- + 2 H+ = NH3 + 2 CO2
Class: Lyases > Carbon-oxygen lyases > Hydro-lyases
Synonyms: EC 3.5.5.3, EC 4.3.99.1, cyanate hydrolase, Hydrolase, cyanate, cyanase, cyanate aminohydrolase, cyanate lyase, cyanate C-N-lyase, cyanate hydratase, AtCYN, OsCYN, CynS, SpCynS, Spro_1533, slr0899, CYN, 107368746, tetur28g02430, Ngar_c31480, NITMOv2_1274
BRENDA pathways: cyanate degradation
KEGG pathways: Nitrogen metabolism
MetaCyc pathways: L-citrulline degradation; allantoin degradation IV (anaerobic); cyanate degradation; cyanuric acid degradation I; cyanuric acid degradation II; uracil degradation III; urea degradation I

Protein:
- Escherichia coli, Pseudomonas oleovorans, Chromobacterium violaceum, Synechococcus sp. UTEX625, Pseudomonas putida, Oryza sativa, no activity in Nitrosomonas nitrosa strain Nm90 [Johnson 1987, Anderson 1988, Anderson 1994, Anderson 1986, Little 1987, Kim 1987, Anderson 1987, Chin 1983, Luque-Almagro 2005, Carepo 2004, Espie 2007, Gupta 2010, Taiyoji 2009, Palatinszky 2015]
- B; Escherichia coli, Escherichia coli B / ATCC 11303 [Taussig 1960, Anderson 1980]
- K12; Escherichia coli [Sung 1987]
- associated strains, isolated from environments under anthropogenic contaminations, selected by resistance to cyanide; Pseudomonas stutzeri, Pseudomonas stutzeri 18 [Grigoreva 2006]
- gene of cyn operon, inducible enzyme; Escherichia coli [Walsh 2000]
- halophilic sulfur-oxidizing gamma-proteobacterium; Thiohalophilus thiocyanatoxydans [Bezsudnova 2007]
- isolated from environments under anthropogenic contaminations, selected by resistance to cyanide; Pseudomonas putida, Pseudomonas putida 21 [Grigoreva 2006]
- mutant of Escherichia coli K12 devoid of the inducible enzyme activity; Escherichia coli [Guilloton 1987]
- strain PCC 6803, gene cynS; Synechocystis sp. [Harano 1997]
- strain PCC 7942, gene cynS; Synechococcus sp. [Harano 1997]
- 107368746 (T1KZQ3); Tetranychus urticae [Schlachter 2017]
- 107368746 (T1KZQ3) (gene tetur28g02430); Tetranychus urticae [Wybouw 2012]
- A0A0K2GAS4; Nitrospira moscoviensis [Palatinszky 2015]
- A5GPQ6 (gene cynS); Synechococcus sp., Synechococcus sp. WH7803 [Kamennaya 2011]
- CYN (O22683); Arabidopsis thaliana, Arabidopsis thaliana Col 0 [Qian 2011]
- CYN (Q9FWK4); Oryza sativa [Qian 2011]
- CYN1 (D1ZHN6); Sordaria macrospora [Elleuche 2008]
- cynS (A4GXA0) (expression in Escherichia coli DH5 alpha); Ectopseudomonas oleovorans, Ectopseudomonas oleovorans CECT 5344 [Luque-Almagro 2008]
- cynS (A8GBZ7); Serratia proteamaculans, Serratia proteamaculans 568 [Butryn 2015]
- cynS (K0INW1); Candidatus Nitrososphaera gargensis, Candidatus Nitrososphaera gargensis Ga9.2 [Palatinszky 2015]
- cynS (Q55367); Synechocystis sp. PCC 6803, Synechocystis sp. PCC 6803 Kazusa [Kebeish 2017]
- cynS (Q55367) (strain PCC6803); Synechocystis sp. [Espie 2007]
- cynS (Q59948) (strain PCC7942; cynS (Q59948): strain PCC7942, CynA mutant, the cynA gene encodes a binding protein of an ABC transporter, part of the CynABDS operon; cynS (Q59948): strain PCC7942, CynS mutant, disruption of the cynS gene encoding cyanase; cynS (Q59948): strain PCC7942, mutant DELTA-chpX-DELTA-chpY, disturbed activity of the CO2-concentrating mechanism (CCM)); Synechococcus elongatus, Synechococcus elongatus PCC 7942 [Espie 2007]
- cynS (Q5N0J1) (cynS (Q5N0J1): strain UTEX625, also known as Synechococcus sp. strain PCC6301); Synechococcus sp. [Espie 2007]
- cynS (Q7V2U0) (gene cynS); Prochlorococcus sp., Prochlorococcus sp. MED4 [Kamennaya 2011]

Reaction and mechanism:
- cyanate + HCO3- + 2 H+ = NH3 + 2 CO2 (mechanism); Escherichia coli [Johnson 1987]
- cyanate + HCO3- + 2 H+ = NH3 + 2 CO2 (rapid equilibrium random mechanism); Escherichia coli [Anderson 1986, Anderson 1987]
- cyanate + HCO3- + 2 H+ = NH3 + 2 CO2 (the enzyme requires bicarbonate as a cofactor. Its mechanism is to catalyse the attack of bicarbonate on cyanate, with elimination of carbon dioxide, thus catalysing hydration of the cyanate to carbamae. The carbamate spontaneously hydrolyses to ammonia and carbon dioxide); Synechococcus sp. [Harano 1997]
- cyanate + HCO3- + 2 H+ = NH3 + 2 CO2 (the enzyme requires bicarbonate as a cofactor. Its mechanism is to catalyse the attack of bicarbonate on cyanate, with elimination of carbon dioxide, thus catalysing hydration of the cyanate to carbamae. The carbamate spontaneously hydrolyses to ammonia and carbon dioxide, the decamer shows half-side binding of substrates and substrate analogues, catalytic mechanism, catalytic site involves Arg96, Glu99, and Ser122); Escherichia coli [Walsh 2000]
- cyanate + HCO3- + 2 H+ = NH3 + 2 CO2 (the enzyme requires bicarbonate as a cofactor. Its mechanism is to catalyse the attack of bicarbonate on cyanate, with elimination of carbon dioxide, thus catalysing hydration of the cyanate to carbamate. The carbamate spontaneously hydrolyses to ammonia and carbon dioxide); Synechocystis sp. [Harano 1997]

Natural substrates and products:
- activity is induced during growth with cyanide or cyanate, but not with ammonium or nitrate as the nitrogen source; Pseudomonas oleovorans [Luque-Almagro 2005]
- no activity in cells grown with ammonium, nitrate, arginine or ornithine as N sources, cyanase of this strain has an assimilatory role but is not essential for cyanide assimilation; Ectopseudomonas oleovorans, Ectopseudomonas oleovorans CECT 5344 [Luque-Almagro 2008]
- cyanate + ? -> ?; Ectopseudomonas oleovorans, Ectopseudomonas oleovorans CECT 5344 [Luque-Almagro 2008]
- Cyanate + bicarbonate -> ? (breakdown of the inhibitory substance); Escherichia coli, Escherichia coli B / ATCC 11303 [Taussig 1960]
- Cyanate + bicarbonate -> ? (cyanase-deficient strains have increased sensitivity to cyanate and are not able to use cyanate as nitrogen source); Escherichia coli [Sung 1987]
- Cyanate + bicarbonate -> ? (enzyme could play a role in destroying exogenous cyanate originating from the dissociation of carbamoyl compounds such as urea, alternatively cyanate might constitute a convenient nitrogen source for bacteria able to synthesize cyanase in an inducible way); Escherichia coli [Guilloton 1987]
- cyanate + HCO3- + 2 H+ -> NH3 + 2 CO2; Synechococcus sp., Synechococcus elongatus, Synechococcus elongatus PCC 7942, Synechococcus sp. UTEX625, Sordaria macrospora, Prochlorococcus sp., Prochlorococcus sp. MED4, Synechococcus sp. WH7803, Arabidopsis thaliana, Oryza sativa, Arabidopsis thaliana Col 0, Serratia proteamaculans, Serratia proteamaculans 568, Synechocystis sp. PCC 6803, Synechocystis sp. PCC 6803 Kazusa, Tetranychus urticae, Candidatus Nitrososphaera gargensis, Nitrospira moscoviensis, Candidatus Nitrososphaera gargensis Ga9.2 [Espie 2007, Elleuche 2008, Kamennaya 2011, Qian 2011, Butryn 2015, Kebeish 2017, Schlachter 2017, Palatinszky 2015]
- NCO- + HCO3- + 2 H+ -> NH3 + 2 CO2 (utilization of CN and SCN as nitrogen sources, cyanase activity present if grown with SCN- and CN-; product: NH4 and CO2 are terminal nitrogen and carbon products of CN and SCN decomposition); Pseudomonas stutzeri, Pseudomonas stutzeri 18 [Grigoreva 2006]
- NCO- + HCO3- + H+ -> NH3 + CO2; Pseudomonas putida, Pseudomonas oleovorans [Gupta 2010]
- NCO- + HCO3- + H+ -> NH3 + CO2 (cyanase activity in Thiohalophilus thiocyanoxidans, role in thiocyanate decomposition suggested; product: intermediates carbamate and CO2, spontaneous dissociation into NH3 and CO2); Thiohalophilus thiocyanatoxydans [Bezsudnova 2007]
- NCO- + HCO3- + H+ -> NH3 + CO2 (utilization of CN- and SCN- as nitrogen sources, cyanase activity present if grown with SCN- and CN-; product: NH4 and CO2 are terminal nitrogen and carbon products of CN- and SCN- decomposition); Pseudomonas putida, Pseudomonas putida 21 [Grigoreva 2006]
- NCO- + HCO3- + H+ -> NH3 + CO2 (utilization of exogenous cyanate as a niche source of C and N in cyanobacteria); Synechococcus elongatus, Synechococcus sp., Synechocystis sp., Synechococcus elongatus PCC 7942 [Espie 2007]
- NCO- + HCO3- + H+ -> NH4+ + CO2 (utilization of exogenous cyanate as a niche source of C and N in cyanobacteria); Synechococcus elongatus, Synechococcus elongatus PCC 7942 [Espie 2007]

Substrates and products:
- cyanate is not a key intermediate in the degradation of cyanide, since the cynS mutant is still able to use cyanide as the sole nitrogen source; Ectopseudomonas oleovorans, Ectopseudomonas oleovorans CECT 5344 [Luque-Almagro 2008]
- CNO- + HCO3- + 2 H+ -> NH3 + 2 CO2; Ectopseudomonas oleovorans, Ectopseudomonas oleovorans CECT 5344 [Luque-Almagro 2008]
- Cyanate + bicarbonate -> CO2 + carbamate; Escherichia coli, Escherichia coli B / ATCC 11303 [Taussig 1960, Johnson 1987, Guilloton 1987, Anderson 1988, Anderson 1994, Anderson 1986, Sung 1987, Anderson 1987, Chin 1983]
- Cyanate + bicarbonate -> CO2 + carbamate (product: ammonia + bicarbonate); Escherichia coli [Little 1987, Kim 1987]
- Cyanate + bicarbonate -> CO2 + carbamate (product: initial product is carbamate or a related, unstable compound and/or carbamate precursor, which subsequently decomposes to ammonia and bicarbonate); Escherichia coli, Escherichia coli B / ATCC 11303 [Anderson 1980]
- NCO- + HCO3- + H+ -> NH3 + CO2 (studies on cyanide and thiocyanate decomposition in Pseudomonas; product: after supply of CN and SCN, production of NH4+ observed at pH 8.8 in phosphate buffer); Pseudomonas stutzeri, Pseudomonas stutzeri 18 [Grigoreva 2006]
- NCO- + HCO3- + H+ -> NH3 + CO2 (studies on cyanide and thiocyanate decomposition in Pseudomonas; product: after supply of CN- and SCN-, production of NH4+ observed at pH 8.8 in phosphate buffer, due to high rate of their utilization as N-source NH3 and CNO are absent from the culture liquids); Pseudomonas putida, Pseudomonas putida 21 [Grigoreva 2006]
- NCO- + HCO3- + H+ -> NH3 + CO2 (studies on decomposition of externally supplied cyanate in cyanobacteria); Synechocystis sp. [Espie 2007]
- NCO- + HCO3- + H+ -> NH3 + CO2 (studies on decomposition of externally supplied cyanate in photoautotroph cyanobacteria); Synechococcus sp. [Espie 2007]
- NCO- + HCO3- + H+ -> NH3 + CO2 (studies on decomposition of externally supplied cyanate, depending on the CynABDS operon, light and internal pools of HCO3- and CO2); Synechococcus elongatus, Synechococcus elongatus PCC 7942 [Espie 2007]
- NCO- + HCO3- + H+ -> NH3 + CO2 (thiocyanate metabolism of Thiohalophilus thiocyanoxidans); Thiohalophilus thiocyanatoxydans [Bezsudnova 2007]
- NCO- + HCO3- + H+ -> NH4+ + 2 CO2 (studies on decomposition of externally supplied cyanate, depending on the CynABDS operon, light and internal pools of HCO3- and CO2); Synechococcus elongatus, Synechococcus elongatus PCC 7942 [Espie 2007]
- NCO- + HCO3- -> NH4+ + CO2; Synechococcus sp., Synechocystis sp., Escherichia coli [Harano 1997, Walsh 2000]

Activators (+):
- cyn1 transcript levels are strongly down-regulated by the addition of arginine and up-regulated by cyanate. The addition of both, cyanate and arginine, results in a loss of regulation. It seems that arginine and cyanate have an antagonistic effect on the expression of the Sordaria macrospora cyn1; Sordaria macrospora [Elleuche 2008]
- bicarbonate; Synechococcus sp., Synechocystis sp., Escherichia coli [Harano 1997, Walsh 2000]
- bicarbonate (is required for the catalytic activity of the Sordaria macrospora cyanase); Sordaria macrospora [Elleuche 2008]
- Cyanate; Sordaria macrospora [Elleuche 2008]
- Cyanate (extracellular, enzyme induction); Escherichia coli [Walsh 2000]
- Cyanate (positive regulation); Ectopseudomonas oleovorans [Luque-Almagro 2008]
- cyanide (positive regulation); Ectopseudomonas oleovorans [Luque-Almagro 2008]
- NtcA (transcription factor, global nitrogen regulator of cyanobacteria, required for expression); Synechococcus sp., Synechocystis sp. [Harano 1997]
- Urea (strong inducer of cyanase activity); Ectopseudomonas oleovorans [Luque-Almagro 2008]

Inhibitors (-):
- NaF; not: KCN; Escherichia coli [Taussig 1960]
- free sulfhydryl groups are not required for catalytic activity, the catalytic activity may be dependent upon oligomeric structure; Escherichia coli [Little 1987]
- in native cyanase the sulfhydryl group per se is not required for catalytic acivity, but it may play a role in stabilizing octameric structure, and that octameric structure is required for catalytic activity; Escherichia coli [Anderson 1988]
- the culture of Nitrososphaera gargensis grows well in the presence of 2 mM ammonium and growth is not inhibited by addition of 0.5 mM cyanate; Candidatus Nitrososphaera gargensis [Palatinszky 2015]
- the enzyme is insensitive to 10 mM thiocyanate, a competitive inhibitor of some cyanases; Ectopseudomonas oleovorans [Luque-Almagro 2008]
- 2-oxoglutarate; Escherichia coli [Anderson 1987]
- 3-nitropropionate; Escherichia coli [Anderson 1987]
- acetate (competitive to bicarbonate); Escherichia coli [Anderson 1986]
- ammonium (negative regulation even in the presence of cyanate. The negative effect exerted by ammonium on cyanate assimilation seems to take place at the level of gene expression, since the addition of ammonium to cells growing in cyanate had no effect on either cyanase activity or cyanate consumption); Ectopseudomonas oleovorans [Luque-Almagro 2008]
- azide; Ectopseudomonas oleovorans [Luque-Almagro 2008]
- Br-; Escherichia coli [Anderson 1986]
- chloride; Escherichia coli [Walsh 2000]
- chloride (kinetics of cyanase activity at pH 7.5 and 37°C); Thiohalophilus thiocyanatoxydans [Bezsudnova 2007]
- Cl-; Escherichia coli [Anderson 1986]
- Cyanate (concentration above 4 mM); Thiohalophilus thiocyanatoxydans [Bezsudnova 2007]
- Cyanate (partial auto-inhibition at high concentrations of potassium cyanate); Sordaria macrospora [Elleuche 2008]
- EDTA; Escherichia coli [Anderson 1987]
- formate; Escherichia coli [Anderson 1986]
- fumarate; Escherichia coli [Anderson 1987]
- Glutarate; Escherichia coli [Anderson 1987]
- Hg2+; Escherichia coli [Anderson 1988]
- Hydroxymalonate; Escherichia coli [Anderson 1987]
- malate (D- and L-isomer); Escherichia coli [Anderson 1987]
- Maleate; Escherichia coli [Anderson 1987]
- malonate; Escherichia coli [Anderson 1987]
- malonate (reversible inhibition which can be prevented by saturating concentrations of cyanate or bicarbonate); Escherichia coli [Anderson 1986]
- methyl methanethiosulfonate; Escherichia coli [Anderson 1988]
- methylmalonate; Escherichia coli [Anderson 1987]
- N-ethylmaleimide; Escherichia coli [Anderson 1988]
- N3- (competitive to cyanate); Escherichia coli [Anderson 1986]
- Na-azide; Prochlorococcus sp., Synechococcus sp. [Kamennaya 2011]
- NH4+ (negative regulation, represses enzyme expression); Synechococcus sp., Synechocystis sp. [Harano 1997]
- nitrate; Ectopseudomonas oleovorans [Luque-Almagro 2008]
- NO2-; Escherichia coli [Anderson 1986]
- NO3-; Escherichia coli [Anderson 1986]
- oxalate; Escherichia coli [Anderson 1987, Walsh 2000]
- oxalate (reversible inhibition which can be prevented by saturating concentrations of cyanate or bicarbonate); Escherichia coli [Anderson 1986]
- oxalate (the membrane-impermeant inhibitor of cyanobacterial cyanase has minor effects on acid-labile or acid-stable fractions indicating the absence of cyanase from the periplasm); Synechococcus elongatus [Espie 2007]
- oxaloacetate; Escherichia coli [Anderson 1987]
- oxaloacetate (reversible inhibition which can be prevented by saturating concentrations of cyanate or bicarbonate); Escherichia coli [Anderson 1986]
- p-hydroxymercuribenzoate; Ectopseudomonas oleovorans [Luque-Almagro 2008]
- S2O32-; Escherichia coli [Anderson 1987]
- SO32-; Escherichia coli [Anderson 1987]
- SO42-; Escherichia coli [Anderson 1987]
- sodium chloride; Tetranychus urticae [Wybouw 2012]
- succinate; Escherichia coli [Anderson 1987]
- Sulfoacetate; Escherichia coli [Anderson 1987]
- Tetranitromethane; Escherichia coli [Anderson 1988]
- thiocyanate (kinetics of cyanase activity at pH 7.5 and 37°C); Thiohalophilus thiocyanatoxydans [Bezsudnova 2007]

IC50:
- kinetics of cyanase activity at pH 7.5 and 37°C, presence of 3 mM NaHCO3, cyanate concentrations between 0.2 and 2 mM; Thiohalophilus thiocyanatoxydans [Bezsudnova 2007]
- 15 mM for chloride; Thiohalophilus thiocyanatoxydans [Bezsudnova 2007]
- 6 mM for thiocyanate; Thiohalophilus thiocyanatoxydans [Bezsudnova 2007]

KM:
- Michaelis-Menten kinetics; Tetranychus urticae [Wybouw 2012]
- 0.048 mM for Cyanate (cyanate concentrations between 0.2 mM and 1 mM, in presence of 3 mM NaHCO3, at 37°C and pH 7.5); Thiohalophilus thiocyanatoxydans [Bezsudnova 2007]
- 0.58 mM for Cyanate (bicarbonate concentration 5 mM); Sordaria macrospora [Elleuche 2008]
- 0.6 mM for Cyanate; Escherichia coli [Anderson 1980]
- 2.4 mM for CNO-; Ectopseudomonas oleovorans [Luque-Almagro 2008]
- 29 mM for Cyanate; Escherichia coli [Taussig 1960]

Specific activity:
- activity assay in 0.1 M potassium phosphate buffer at pH 7.5 and 37°C with or without 3 mM NaHCO3, cyanate concentration between 0.2 mM and 2 mM, 0.2 to 1 microgram total protein per milliliter, measurement of NH3 formation; Thiohalophilus thiocyanatoxydans [Bezsudnova 2007]
- cyanase activity shown in whole-cell extracts of Synechocystis, high level of cyanase activity when grown with nitrate as N source but unable to utilize exogenous cyanate to support O2 evolution in the light; Synechocystis sp. [Espie 2007]
- cyanase activity shown in whole-cell extracts of the photoautotrophic Synechococcus sp. strain UTEX 625, ability to utilize cyanate-derived CO2 to support photosynthesis affected; Synechococcus sp. [Espie 2007]
- strain 21 of Pseudomonas putida is a more active CN decomposer than strain 18 of Pseudomonas stutzeri; Pseudomonas putida, Pseudomonas stutzeri [Grigoreva 2006]
- 0.01 µmol/min/mg (in absence of bicarbonate); Thiohalophilus thiocyanatoxydans [Bezsudnova 2007]
- 0.038 µmol/min/mg (purified recombinant mutant E94L, pH 7.7, 27°C); Arabidopsis thaliana [Qian 2011]
- 0.04 µmol/min/mg (purified recombinant mutant S117A, pH 7.7, 27°C); Arabidopsis thaliana [Qian 2011]
- 0.047 µmol/min/mg (complemented deficient Escherichia coli cells); Synechococcus sp. [Harano 1997]
- 0.22 µmol/min/mg (in the presence of 3 mM bicarbonate and 2 mM cyanate); Thiohalophilus thiocyanatoxydans [Bezsudnova 2007]
- 0.303 µmol/min/mg (purified recombinant enzyme, pH 4.8, 27°C); Oryza sativa [Qian 2011]
- 0.43 µmol/min/mg (purified recombinant enzyme, pH 7.4, 55°C); Synechococcus sp. [Kamennaya 2011]
- 0.633 µmol/min/mg (purified recombinant enzyme, pH 5.7, 27°C); Oryza sativa [Qian 2011]
- 0.75 µmol/min/mg; Pseudomonas putida [Grigoreva 2006]
- 0.75 µmol/min/mg (activity determined every 15 to 30 min in the presence of 2 mM KCNO and 2 mM HCO3- by formation of NH4+, absent activity if bacteria are grown with NH4 indicates inducible synthesis of cyanase); Pseudomonas putida [Grigoreva 2006]
- 0.8 µmol/min/mg (purified recombinant enzyme, pH 7.4, 4°C); Synechococcus sp. [Kamennaya 2011]
- 1.26 µmol/min/mg; Pseudomonas stutzeri [Grigoreva 2006]
- 1.26 µmol/min/mg (pH optimum 8.1, activity determined every 15 to 30 min in the presence of 2 mM KCNO and 2 mM HCO3- by formation of NH4+, pH values of 7.0, 8.0 and 9.1, absent activity if bacteria are grown with NH4+ indicates inducible synthesis of cyanase); Pseudomonas stutzeri [Grigoreva 2006]
- 1666.7 µmol/min/mg (measured by micromol ammonia/mg/s, transgenic Arabidopsis thaliana plants expressing the enzyme, pH and temperature not specified in the publication); Synechocystis sp. PCC 6803 [Kebeish 2017]
- 2.286 µmol/min/mg (purified recombinant wild-type enzyme, pH 7.7, 27°C); Arabidopsis thaliana [Qian 2011]
- 5.56 µmol/min/mg (purified recombinant enzyme, pH 7.4, 26°C); Synechococcus sp. [Kamennaya 2011]

Function:
- ammonia release assay, pigment contents, and total carbohydrate measurements of transgenic Arabidopsis thaliana plants expressing the enzyme, overview. Transgenic Arabidopsis thaliana plants expressing the enzyme are exposed to cyanate, either applied by foliar spray or supplemented in growth medium, and show less reduction in pigment contents, antioxidant enzymes, carbohydrate contents, and reduced levels of plant growth retardation. Plant growth assays under cyanate stress show enhanced growth and biomass accumulation in cyanase overexpressors compared to control plants; Synechocystis sp. PCC 6803 [Kebeish 2017]
- glycerol molecules bound at the entry to the active site of the enzyme during crystallization indicate conserved residues that might be important for the trafficking of substrates and products. The enzyme binds specifically to DNA; Serratia proteamaculans [Butryn 2015]
- the enzyme binds specifically to DNA; Tetranychus urticae [Schlachter 2017]
- transcriptional regulation of cynS expression, overview; Synechococcus sp., Prochlorococcus sp. [Kamennaya 2011]
- evolution (an ancient gene transfer occurred before the diversification within the Tetranychidae family); Tetranychus urticae [Wybouw 2012]
- evolution (genomic and transcriptomic analysis, phyloegentic analysis, the cyanase gene originates from a single horizontal gene transfer event, which precedes subsequent speciation, comparison of prokaryotic cyanases to eukaryotic cyanase from Tetranychus urticae, which all form homodecamers and have conserved active site residues, but display different surface areas between homodimers in the overall decameric structure); Tetranychus urticae [Schlachter 2017]
- evolution (phylogenetic relationship of Nitrososphaera gargensis cyanase with the Nitrospira cyanases, overview); Nitrospira moscoviensis [Palatinszky 2015]
- evolution (while Nitrososphaera gargensis is the only ammonia-oxidizing microbe with a sequenced genome in which a cyanase is present that is likely acquired from a Nitrospira strain via lateral gene transfer, all nitrite-oxidizers for which a genome sequence is available contain a gene annotated as cyanase. Phylogenetic relationship of Nitrososphaera gargensis cyanase with the Nitrospira cyanases, overview); Candidatus Nitrososphaera gargensis [Palatinszky 2015]
- malfunction (cyanate treatment inhibits germination and early seedling growth of Cyn knockout mutant plants, while wild-type plants show resistance to cyanate stress); Arabidopsis thaliana [Qian 2011]
- physiological function (Nitrospira moscoviensis cells are capable of cyanate degradation in vivo); Nitrospira moscoviensis [Palatinszky 2015]
- physiological function (cyanase catalyzes the detoxification of cyanate); Tetranychus urticae [Schlachter 2017]
- physiological function (cyanase enzyme converts cyanate into CO2 and NH3 in a bicarbonate-dependent reaction. At low cyanate concentrations, the endogenous plant cyanases play a vital role in cyanate detoxification); Synechocystis sp. PCC 6803 [Kebeish 2017]
- physiological function (cyanate hydratase (CynS) catalyzes the decomposition of cyanate and bicarbonate into ammonia and carbon dioxide); Serratia proteamaculans [Butryn 2015]
- physiological function (one role of cyanases in plants is detoxification, plants containing CYN exhibit resistance to KCNO stress); Oryza sativa [Qian 2011]
- physiological function (one role of cyanases in plants is detoxification, plants containing CYN exhibit resistance to KCNO stress. The conserved residues Ser117 and Glu94 are not only catalytic residues in AtCYN but also contribute to the stability of AtCYN homodecamers. Transcriptional regulation and expression pattern of AtCYN, overview); Arabidopsis thaliana [Qian 2011]
- physiological function (the CHa12 peptide derived from cyanate hydratase inhibits the growth of Porphyromonas gingivalis in a dose-dependent manner, cyanate hydratase shows Rgp/Kgp inhibitory activities); Oryza sativa [Taiyoji 2009]

Expression:
- up-regulated (AtCYN transcription is not significantly affected by KCNO treatment, but is induced by salt stress); Arabidopsis thaliana [Qian 2011]
- up-regulated (cyanase activity is induced during growth with cyanide or cyanate, but not with ammonium or nitrate as the nitrogen source); Pseudomonas putida, Pseudomonas oleovorans [Gupta 2010]

Localisation:
- cytoplasm; Ectopseudomonas oleovorans [Luque-Almagro 2008]
- cytosol; Synechococcus sp., Synechococcus elongatus [Espie 2007]
- cytosol (the cytosolic cyanase is encoded by the cynS gene, part of the operon CynABDS); Synechococcus elongatus [Espie 2007]

Source tissue:
- after 96 h of incubation in the presence of around 1 mM cyanate Nitrospira moscoviensis degrades significantly more cyanate leading to ammonium release from the cells; Nitrospira moscoviensis [Palatinszky 2015]
- cyanase activity is present in the cells grown with SCN but absent in cells grown with NH4+; Pseudomonas putida, Pseudomonas stutzeri [Grigoreva 2006]
- the culture of Nitrososphaera gargensis grows well in the presence of 2 mM ammonium and growth is not inhibited by addition of 0.5 mM cyanate. The cells can grow on cyanate as the only source of energy, reductant and nitrogen. The cells stochiometrically convert cyanate via ammonium to nitrite, and cyanate degradation is the rate-limiting step of the overall process; Candidatus Nitrososphaera gargensis [Palatinszky 2015]
- endosperm; Oryza sativa [Taiyoji 2009]
- flower (the transcription level of AtCYN is higher in the flower than in other organs of Arabidopsis thaliana); Arabidopsis thaliana [Qian 2011]
- mycelium; Sordaria macrospora [Elleuche 2008]

References:
[Taussig 1960] Taussig, A. The synthesis of the induced enzyme cyanase in E. coli (1960), Biochim. Biophys. Acta, 44, 510-519.
[Anderson 1980] Anderson, P.M. Purification and properties of the inducible enzyme cyanase (1980), Biochemistry, 19, 2882-2888.
[Johnson 1987] Johnson, W.V.; Anderson, P.M. Bicarbonate is a recycling substrate for cyanase (1987), J. Biol. Chem., 262, 9021-9025.
[Guilloton 1987] Guilloton, M.; Karst, F. Isolation and characterization of Escherichia coli mutants lacking inducible cyanase (1987), J. Gen. Microbiol., 133, 645-653.
[Anderson 1988] Anderson, P.M.; Johnson, W.V.; Korte, J.J.; Xiong, X.; Sung, Y.C.; Fuchs, J.A. Reversible dissociation of active octamer of cyanase to inactive dimer promoted by alteration of the sulfhydryl group (1988), J. Biol. Chem., 263, 5674-5680.
[Anderson 1994] Anderson, P.M.; Korte, J.J.; Holcomb, T.A.; Cho, Y.; Son, C.; Sung, Y. Formation of intersubunit disulfide bonds and properties of the single histidine and cysteine residues in each subunit relative to the decameric structure of cyanase (1994), J. Biol. Chem., 269, 15036-15045.
[Anderson 1986] Anderson, P.M.; Little, R.M. Kinetic properties of cyanase (1986), Biochemistry, 25, 1621-1626.
[Little 1987] Little, R.M.; Anderson, P.M. Structural properties of cyanase. Denaturation, renaturation, and role of sulfhydryls and oligomeric structure in catalytic activity (1987), J. Biol. Chem., 262, 10120-10126.
[Kim 1987] Kim, K.H.; Honzatko, R.B.; Little, R.M.; Anderson, P.M. Preliminary X-ray crystallographic study of cyanase from Escherichia coli (1987), J. Mol. Biol., 198, 137-138.
[Sung 1987] Sung, Y.C.; Parsell, D.; Anderson, P.M.; Fuchs, J.A. Identification, mapping, and cloning of the gene encoding cyanase in Escherichia coli K-12 (1987), J. Bacteriol., 169, 2639-2642.
[Anderson 1987] Anderson, P.M.; Johnson, W.V.; Endrizzi, J.A.; Little, R.M.; Korte, J.J. Interaction of mono- and dianions with cyanase: evidence for apparent half-site binding (1987), Biochemistry, 26, 3938-3943.
[Chin 1983] Chin, C.C.Q.; Anderson, P.M.; Wold, F. The amino acid sequence of Escherichia coli cyanase (1983), J. Biol. Chem., 258, 276-282.
[Harano 1997] Harano, Y.; Suzuki, I.; Maeda, S.; Kaneko, T.; Tabata, S.; Omata, T. Identification and nitrogen regulation of the cyanase gene from the cyanobacteria Synechocystis sp. strain PCC 6803 and Synechococcus sp. strain PCC 7942 (1997), J. Bacteriol., 179, 5744-5750.
[Walsh 2000] Walsh, M.A.; Otwinowski, Z.; Perrakis, A.; Anderson, P.M.; Joachimiak, A. Structure of cyanase reveals that a novel dimeric and decameric arrangement of subunits is required for formation of the enzyme active site (2000), Structure, 8, 505-514.
[Luque-Almagro 2005] Luque-Almagro, V.M.; Huertas, M.J.; Martinez-Luque, M.; Moreno-Vivian, C.; Roldan, M.D.; Garcia-Gil, L.J.; Castillo, F.; Blasco, R. Bacterial degradation of cyanide and its metal complexes under alkaline conditions (2005), Appl. Environ. Microbiol., 71, 940-947.
[Carepo 2004] Carepo, M.S.; Azevedo, J.S.; Porto, J.I.; Bentes-Sousa, A.R.; Batista Jda, S.; Silva, A.L.; Schneider, M.P. Identification of Chromobacterium violaceum genes with potential biotechnological application in environmental detoxification (2004), Genet. Mol. Res., 3, 181-194.
[Bezsudnova 2007] Bezsudnova, E.Y.; Sorokin, D.Y.; Tikhonova, T.V.; Popov, V.O. Thiocyanate hydrolase, the primary enzyme initiating thiocyanate degradation in the novel obligately chemolithoautotrophic halophilic sulfur-oxidizing bacterium Thiohalophilus thiocyanoxidans (2007), Biochim. Biophys. Acta, 1774, 1563-1570.
[Espie 2007] Espie, G.S.; Jalali, F.; Tong, T.; Zacal, N.J.; So, A.K. Involvement of the cynABDS operon and the CO2-concentrating mechanism in the light-dependent transport and metabolism of cyanate by cyanobacteria (2007), J. Bacteriol., 189, 1013-1024.
[Grigoreva 2006] Grigoreva, N.V.; Kondrateva, T.F.; Krasilnikova, E.N.; Karavaiko, G.I. Mechanism of cyanide and thiocyanate decomposition by an association of Pseudomonas putida and Pseudomonas stutzeri strains (2006), Microbiology, 75, 266-273.
[Luque-Almagro 2008] Luque-Almagro, V.M.; Huertas, M.J.; Saez, L.P.; Luque-Romero, M.M.; Moreno-Vivian, C.; Castillo, F.; Roldan, M.D.; Blasco, R. Characterization of the Pseudomonas pseudoalcaligenes CECT5344 Cyanase, an enzyme that is not essential for cyanide assimilation (2008), Appl. Environ. Microbiol., 74, 6280-6288.
[Elleuche 2008] Elleuche, S.; Poeggeler, S. A cyanase is transcriptionally regulated by arginine and involved in cyanate decomposition in Sordaria macrospora (2008), Fungal Genet. Biol., 45, 1458-1469.
[Gupta 2010] Gupta, N.; Balomajumder, C.; Agarwal, V. Enzymatic mechanism and biochemistry for cyanide degradation: A review (2010), J. Hazard. Mater., 176, 1-13.
[Taiyoji 2009] Taiyoji, M.; Shitomi, Y.; Taniguchi, M.; Saitoh, E.; Ohtsubo, S. Identification of proteinaceous inhibitors of a cysteine proteinase (an Arg-specific gingipain) from Porphyromonas gingivalis in rice grain, using targeted-proteomics approaches (2009), J. Proteome Res., 8, 5165-5174.
[Kamennaya 2011] Kamennaya, N.A.; Post, A.F. Characterization of cyanate metabolism in marine Synechococcus and Prochlorococcus spp (2011), Appl. Environ. Microbiol., 77, 291-301.
[Qian 2011] Qian, D.; Jiang, L.; Lu, L.; Wei, C.; Li, Y. Biochemical and structural properties of cyanases from Arabidopsis thaliana and Oryza sativa (2011), PLoS ONE, 6, e18300.
[Wybouw 2012] Wybouw, N.; Balabanidou, V.; Ballhorn, D.J.; Dermauw, W.; Grbi?, M.; Vontas, J.; Van Leeuwen, T. A horizontally transferred cyanase gene in the spider mite Tetranychus urticae is involved in cyanate metabolism and is differentially expressed upon host plant change (2012), Insect Biochem. Mol. Biol., 42, 881-889.
[Butryn 2015] Butryn, A.; Stoehr, G.; Linke-Winnebeck, C.; Hopfner, K.P. Serendipitous crystallization and structure determination of cyanase (CynS) from Serratia proteamaculans (2015), Acta Crystallogr. Sect. F, 71, 471-476 .
[Kebeish 2017] Kebeish, R.; Al-Zoubi, O. Expression of the cyanobacterial enzyme cyanase increases cyanate metabolism and cyanate tolerance in Arabidopsis (2017), Environ. Sci. Pollut. Res. Int., 24, 11825-11835 .
[Schlachter 2017] Schlachter, C.R.; Klapper, V.; Wybouw, N.; Radford, T.; Van Leeuwen, T.; Grbic, M.; Chruszcz, M. Structural characterization of a eukaryotic cyanase from Tetranychus urticae (2017), J. Agric. Food Chem., 65, 5453-5462 .
[Palatinszky 2015] Palatinszky, M.; Herbold, C.; Jehmlich, N.; Pogoda, M.; Han, P.; von Bergen, M.; Lagkouvardos, I.; Karst, S.M.; Galushko, A.; Koch, H.; Berry, D.; Daims, H.; Wagner, M. Cyanate as an energy source for nitrifiers (2015), Nature, 524, 105-108 .